Estriol succinate
KEGG drug D07920
Also called: Estriol 16alfa, 17beta-di (hydrogen succinate); Sinapause (TN)

Properties:
- Formula: C26H32O9
- Exact mass: 488.2046
- Mol weight: 488.53

Efficacy:
- Menstruation disorder agent, Estrogen receptor agonist

Targets:
- NR3A (ESR)

Pathways of the targets:
- Estrogen signaling pathway (hsa04915)

Interactions:
- Drug interaction

Class:
- Hormonal agent
- DG01986  Estrogen
- DG01584  Estrogen receptor agonist

Classification:
- Anatomical Therapeutic Chemical (ATC) classification > G GENITO URINARY SYSTEM AND SEX HORMONES > G03 SEX HORMONES AND MODULATORS OF THE GENITAL SYSTEM > G03C ESTROGENS > G03CA Natural and semisynthetic estrogens, plain > G03CA04 Estriol
- Anatomical Therapeutic Chemical (ATC) classification > G GENITO URINARY SYSTEM AND SEX HORMONES > G03 SEX HORMONES AND MODULATORS OF THE GENITAL SYSTEM > G03C ESTROGENS > G03CC Estrogens, combinations with other drugs > G03CC06 Estriol
- Drug groups > Hormonal agent > DG01986  Estrogen > DG00463  Estriol
- Drug groups > Hormonal agent > DG01584  Estrogen receptor agonist > DG00463  Estriol
- Target-based classification of drugs > Nuclear receptors > Estrogen like receptors > Estrogen receptor > NR3A (ESR)

Comment:
- Estrogen
- ATC code: G03CA04 G03CC06
- Chemical structure group: DG00463
- Product (DG00463): D00185<JP>

Cross-references:
- CAS: 514-68-1
- PubChem: 96024616
- LigandBox: D07920
- NIKKAJI: J152.182I
